Organism: Homo sapiens

Regulation collected from pathway and interaction resources:
WNT1 (Proto-oncogene Wnt-1) activates [this gene product] [CellTalkDB, Cui2007, EMBRACE, Fantom5, HPMR, HPRD, NetPath, Ramilowski2015, Reactome, SIGNOR, SPIKE, STRING, SignaLink3, Wang, connectomeDB2020, iTALK; PMID 1545408415454080, 15454084, 23331499]
WNT3A (Protein Wnt-3a) activates [this gene product] [CellTalkDB, Cellinker, EMBRACE, Fantom5, HPRD, NetPath, Ramilowski2015, Reactome, SIGNOR, SPIKE, SignaLink3, connectomeDB2020, iTALK; PMID 15454084, 18988627, 23331499]
WNT5A (Protein Wnt-5a) activates [this gene product] [CellTalkDB, EMBRACE, Fantom5, HPMR, KEGG, Ramilowski2015, Reactome, SIGNOR, Wang, connectomeDB2020, iTALK; PMID 15598975, 22773843]
EPHB2 (Ephrin type-B receptor 2) acts on [this gene product] [HPRD, PhosphoPoint; PMID 11956217]
EPHB3 (Ephrin type-B receptor 3) acts on [this gene product] [HPRD, PhosphoPoint; PMID 11956217]
MIB1 (E3 ubiquitin-protein ligase MIB1) inhibits [this gene product] [SIGNOR; PMID 21875946]
PSENEN (Gamma-secretase subunit PEN-2) activates [this gene product] [SIGNOR; PMID 19000841]
WIF1 (Wnt inhibitory factor 1) acts on [this gene product] [CellTalkDB; PMID 28529460]
WNT3 (Proto-oncogene Wnt-3) activates [this gene product] [CellTalkDB, EMBRACE, Fantom5, HPMR, Ramilowski2015, Reactome, Wang, connectomeDB2020, iTALK; PMID 15454084]
AR (Androgen receptor) regulates transcription of [this gene product] [HTRIdb; PMID 20610535]
FOXP3 (Forkhead box protein P3) regulates transcription of [this gene product] [HTRIdb; PMID 20554955]
hsa-miR-96 targets the mRNA of [this gene product] [miRecords; PMID 19363479]

Intercellular roles and location: cell surface, extracellular, intracellular, plasma membrane, plasma membrane transmembrane, receptor, receptor regulator, transmembrane
NetPath pathways: Wnt
SignaLink pathways: Receptor tyrosine kinase; WNT

Target: RYK
Identifier: P34925
Protein name: Inactive tyrosine-protein kinase RYK